Organism: Campylobacter fetus subsp. fetus (strain 82-40)

Sub-pathway: (R)-pantoate from 3-methyl-2-oxobutanoate
Step 1 of 2: 3-methyl-2-oxobutanoate hydroxymethyltransferase, gene panB (CFF8240_0469), UniProt A0RN82, EC 2.1.2.11
  (6R)-5,10-methylene-5,6,7,8-tetrahydrofolate + 3-methyl-2-oxobutanoate + H2O = 2-dehydropantoate + (6S)-5,6,7,8-tetrahydrofolate [RHEA:11824]
  Cofactors: Mg(2+)
  Location: Cytoplasm
  Function: Catalyzes the reversible reaction in which hydroxymethyl group from 5,10-methylenetetrahydrofolate is transferred onto alpha-ketoisovalerate to form ketopantoate.
  Evidence for the pathway: by sequence model

Sub-pathway: beta-alanine from L-aspartate
Step 1 of 1: Aspartate 1-decarboxylase, gene panD (CFF8240_0064), UniProt A0RM41, EC 4.1.1.11
  L-aspartate + H(+) = beta-alanine + CO2 [RHEA:19497]
  Cofactors: pyruvate
  Location: Cytoplasm
  Function: Catalyzes the pyruvoyl-dependent decarboxylation of aspartate to produce beta-alanine.
  Evidence for the pathway: by sequence model

Sub-pathway: (R)-pantothenate from (R)-pantoate and beta-alanine
Step 1 of 1: Pantothenate synthetase, gene panC (CFF8240_1370), UniProt A0RQM8, EC 6.3.2.1
  (R)-pantoate + beta-alanine + ATP = (R)-pantothenate + AMP + diphosphate + H(+) [RHEA:10912]
  Location: Cytoplasm
  Function: Catalyzes the condensation of pantoate with beta-alanine in an ATP-dependent reaction via a pantoyl-adenylate intermediate.
  Evidence for the pathway: by sequence model

Pathway: (R)-pantothenate biosynthesis (cofactor biosynthesis) in Campylobacter fetus subsp. fetus (strain 82-40).
